Organism: Bacillus subtilis 168
Source: SubtiWiki

Genes in order:
1. murE (BSU_15180): UDP-N-acetylmuramoyl-L-alanyl-D-glutamyl-meso-2,6-diaminopimelate synthetase
2. mraY (BSU_15190): phospho-N-acetylmuramoyl-pentapeptide-transferase (meso-2,6-diaminopimelate)
3. murD (BSU_15200): UDP-N-acetylmuramoyl-L-alanyl-D-glutamate synthetase
4. spoVE (BSU_15210): SEDS family peptidoglycan glycosyltransferase
5. murG (BSU_15220): UDP-N-acetylglucosamine-N-acetylmuramyl-(pentapeptide)pyrophosphoryl-undecaprenol N-acetylglucosamine transferase
6. murB (BSU_15230): UDP-N-acetylenolpyruvoylglucosamine reductase
7. divIB (BSU_15240): cell-division protein, member of the divisome
8. ylxW (BSU_15250): unknown
9. ylxX (BSU_15260): unknown
10. sbp (BSU_15270): unknown

Sigma factor: sigE
Repressed by: spoIIID
Negative regulation: stringent response

Operon: murE to sbp operon
